Category: PTEN Hamartoma Tumor Syndrome
Organism: Homo sapiens
Source: DisGeNet, disease

Members (2):
FGFR2, PTEN